MNXR157399: Fatty Acid Beta Oxidation (C24->C22), Peroxisomal

Reaction: NADH (MNXM10) + acetyl-CoA (MNXM1104266) + H(+) (MNXM1) + docosanoyl-CoA (MNXM726559) + H2O2 (MNXM732620) = tetracosanoyl-CoA (MNXM1104012) + CoA (MNXM727276) + O2 (MNXM735438) + NAD(+) (MNXM8) + H2O (WATER)
Mass and charge balanced.

The same reaction in each source database:
- BiGG FAOXC24C22x (Fatty Acid Beta Oxidation (C24->C22), Peroxisomal): Acetyl-CoA + Hydrogen peroxide + H+ + Nicotinamide adenine dinucleotide - reduced + Docosanoyl Coenzyme A = Coenzyme A + H2O H2O + Nicotinamide adenine dinucleotide + O2 O2 + Tetracosanoyl CoA   n C240CoA  C45H78N7O17P3S
- VMH FAOXC24C22x: Nicotinamide adenine dinucleotide + Coenzyme A + tetracosanoyl-CoA  (n-C24:0CoA) + O2 + Water => h + Nicotinamide adenine dinucleotide - reduced + Acetyl-CoA + Hydrogen peroxide + docosanoylcoa
